# Asfivirus DNA-directed RNA polymerase RPB6
KEGG ortholog K26374
Symbol: C147L

Functional classification:
  KEGG Orthology (KO) > Brite Hierarchies > Viral protein families > Viral proteins
  Viral proteins > dsDNA viruses > Asfivirus

Cross-references:
  GO: 0003899

References:
  Yanez RJ et al. Analysis of the complete nucleotide sequence of African swine fever virus. Virology 208:249-78 (1995) PMID:11831707
